A lipid-related gene of Rattus norvegicus (LIPID MAPS Proteome Database).

KEGG pathways: Biosynthesis of unsaturated fatty acids; Fatty acid elongation; Metabolic pathways
GO function: acyl-CoA hydrolase activity (IEA); succinyl-CoA hydrolase activity (IEA)
GO process: dicarboxylic acid catabolic process (IEA); long-chain fatty acid metabolic process (IEA); saturated monocarboxylic acid metabolic process (IEA); short-chain fatty acid metabolic process (IEA); succinyl-CoA metabolic process (IEA); unsaturated monocarboxylic acid metabolic process (IEA); very long-chain fatty acid metabolic process (IEA)
GO component: peroxisome (IEA)
Domains: Acyl-CoA thioester hydrolase/bile acid-CoA amino acid N-acetyltransferase; Acyl-CoA thioesterase, long chain; Alpha/Beta hydrolase fold; BAAT/Acyl-CoA thioester hydrolase C-terminal

This is Acot4, acyl-CoA thioesterase 4 (Rattus norvegicus).